Pathway: Alkaloid biosynthesis
Organism: Zea mays (Maize)

Class: Alkaloid biosynthesis

Member: Isoflavone reductase homolog IRL, gene IRL, UniProt P52580, EC 1.3.1.-
  Location: Cytoplasm
  Function: Reductase that may be involved in a late step of alkaloid biosynthesis.
  Evidence for the pathway: by similarity
